Reaction: H2O + NADP+ + Dodecanal <-> H+ + NADPH + Dodecanoate (SABIO-RK)

Homo sapiens: aldehyde dehydrogenase [NAD(P)+] (EC 1.2.1.5).
  - H2O + NADP+ + Dodecanal => NADPH + Dodecanoate + H+; rate law Michaelis-Menten; recombinant; pH 8, 25 °C; Vmax 8.333e-06 ± 4.667e-07 mol s^-1 g^-1, concentration(NADP+) 0.0025 M, concentration(Dodecanal) 0 to 5e-06 M, Km(Dodecanal) 5e-07 ± 1e-07 M